Organism: Stenotrophomonas maltophilia (strain K279a)

Sub-pathway: N-formimidoyl-L-glutamate from L-histidine
Step 2 of 3: Urocanate hydratase, gene hutU (Smlt3110), UniProt B2FKG1, EC 4.2.1.49
  4-imidazolone-5-propanoate = trans-urocanate + H2O [RHEA:13101]
  Cofactors: NAD(+)
  Location: Cytoplasm
  Function: Catalyzes the conversion of urocanate to 4-imidazolone-5-propionate.
  Evidence for the pathway: by sequence model

Pathway: L-histidine degradation into L-glutamate (amino-acid degradation) in Stenotrophomonas maltophilia (strain K279a).
